Organism: Bacillus subtilis subsp. subtilis str. 168
Source: Abasy Atlas

Activated targets (1):
- zosA (BSU13850), zinc-transporting ATPase: weak evidence

Repressed targets (61):
- catD (BSU08230), oxidoreductase: weak evidence
- catE (BSU08240), catechol-2,3-dioxygenase: weak evidence
- btr (BSU01640), transcriptional activator (AraC/XylS family) of synthesis and uptake of the siderophore bacillibactin: weak evidence
- yoaJ (BSU18630), extracellular endoglucanase precursor (expansin): weak evidence
- feuC (BSU01610), iron-uptake system permease protein FeuC: weak evidence
- ycgT (BSU03270), ferredoxin--NADP reductase 1: weak evidence
- yhfQ (BSU10330), ABC transporter substrate-binding protein: weak evidence
- yclN (BSU03800), ABC transporter permease: weak evidence
- ykuN (BSU14150), flavodoxin: weak evidence
- yfmC (BSU07520), Fe(3+)-citrate-binding protein YfmC: weak evidence
- yfmB (BSU07530), hypothetical protein: weak evidence
- ykoP (BSU13360), hypothetical protein: weak evidence
- yfmF (BSU07490), Fe(3+)-citrate import ATP-binding protein YfmF: weak evidence
- yfmD (BSU07510), Fe(3+)-citrate import system permease protein YfmD: weak evidence
- yfmE (BSU07500), Fe(3+)-citrate import system permease protein YfmE: weak evidence
- new_1399409_1400187: weak evidence
- yusV (BSU32940), siderophore transport system ATP-binding protein YusV: weak evidence
- yusU (BSU32930), hypothetical protein: weak evidence
- besA (BSU32010), ferri-bacillibactin esterase BesA: weak evidence
- yfkM (BSU07850), general stress protein 18: weak evidence
- BSU_misc_RNA_69, miscRNA: weak evidence
- yclP (BSU03820), ABC transporter ATP-binding protein: weak evidence
- yclO (BSU03810), ABC transporter permease: weak evidence
- BSU05899, pseudo: weak evidence
- yfiZ (BSU08450), siderophore transport system permease protein YfiZ: weak evidence
- hmoA (BSU07150), heme-degrading monooxygenase: weak evidence
- yfiY (BSU08440), siderophore-binding lipoprotein YfiY: weak evidence
- BSU05890, pseudo: weak evidence
- ywjB (BSU37220), hypothetical protein: weak evidence
- ywjA (BSU37230), ABC transporter ATP-binding protein: weak evidence
- ywiE (BSU37240), cardiolipin synthase YwiE: weak evidence
- ykuP (BSU14170), flavodoxin-2: weak evidence
- fbpA (BSU04536), regulator of iron homeostasis: weak evidence
- fbpC (BSU22036), regulator of iron homeostasis: weak evidence
- dhbF (BSU31960), dimodular nonribosomal peptide synthase: weak evidence
- yclQ (BSU03830), ABC transporter substrate-binding protein: weak evidence
- dhbE (BSU31980), 2,3-dihydroxybenzoate-AMP ligase: weak evidence
- dhbB (BSU31970), isochorismatase: weak evidence
- dhbC (BSU31990), isochorismate synthase DhbC: weak evidence
- dhbA (BSU32000), 2,3-dihydro-2,3-dihydroxybenzoate dehydrogenase: weak evidence
- nasB (BSU03320), assimilatory nitrate reductase electron transfer subunit: weak evidence
- nasC (BSU03310), assimilatory nitrate reductase catalytic subunit: weak evidence
- yxeB (BSU39610), iron(3+)-hydroxamate-binding protein YxeB: weak evidence
- nasF (BSU03280), uroporphyrinogen-iii C-methyltransferase: weak evidence
- nasD (BSU03300), nitrite reductase: weak evidence
- nasE (BSU03290), assimilatory nitrite reductase [NAD(P)H] small subunit: weak evidence
- feuB (BSU01620), iron-uptake system permease protein FeuB: weak evidence
- ybdZ (BSU31959), hypothetical protein: weak evidence
- ydbN (BSU04530), hypothetical protein: weak evidence
- yfhA (BSU08460), siderophore transport system permease protein YfhA: weak evidence
- yfhC (BSU08480), NAD(P)H nitroreductase YfhC: weak evidence
- efeU (BSU38280), ferrous iron permease EfeU: weak evidence
- ybbA (BSU01600), hypothetical protein: weak evidence
- efeN (BSU38260), deferrochelatase/peroxidase EfeN: weak evidence
- fhuD (BSU33320), iron(3+)-hydroxamate-binding protein FhuD: weak evidence
- fhuG (BSU33300), iron(3+)-hydroxamate import system permease protein FhuG: weak evidence
- efeM (BSU38270), iron uptake system component EfeM: weak evidence
- fhuC (BSU33290), iron(3+)-hydroxamate import ATP-binding protein FhuC: weak evidence
- fhuB (BSU33310), iron(3+)-hydroxamate import system permease protein FhuB: weak evidence
- ykuO (BSU14160), hypothetical protein: weak evidence
- feuA (BSU01630), iron-uptake system-binding protein: weak evidence

Targets with no stated sign (3):
- dctA (BSU04470), C4-dicarboxylate transport protein: weak evidence
- gltA (BSU18450), glutamate synthase [NADPH] large chain: weak evidence
- gltB (BSU18440), glutamate synthase (small subunit, NADP-dependent): weak evidence

Regulon: fur regulon
Regulator gene: BSU23520, transcriptional regulator for iron transport and metabolism
